# probable peptidyl-prolyl cis-trans isomerase, FkbP-type (PA4558); also called yaaD; fkbX

Organism: Pseudomonas aeruginosa PAO1
Location: Cytoplasmic
General function: protein folding